Adenosylcobalamin biosynthesis in Pelotomaculum thermopropionicum (strain DSM 13744 / JCM 10971 / SI)

Class: Cofactor biosynthesis

Member: Cobyric acid synthase, gene cobQ (PTH_0958), UniProt A5D3N4
  Function: Catalyzes amidations at positions B, D, E, and G on adenosylcobyrinic A,C-diamide. NH(2) groups are provided by glutamine, and one molecule of ATP is hydrogenolyzed for each amidation.
  Evidence for the pathway: by sequence model
